A KEGG ortholog group

This ortholog is endoribonuclease HigB1.
KEGG ortholog K28253
Symbol: higB1
